1,6-anhydro-N-acetylmuramate degradation in Shigella flexneri serotype 5b (strain 8401)

Class: Amino-sugar metabolism

Member: Anhydro-N-acetylmuramic acid kinase, gene anmK (SFV_1659), UniProt Q0T4D5, EC 2.7.1.170
  1,6-anhydro-N-acetyl-beta-muramate + ATP + H2O = N-acetyl-D-muramate 6-phosphate + ADP + H(+) [RHEA:24952]
  Function: Catalyzes the specific phosphorylation of 1,6-anhydro-N-acetylmuramic acid (anhMurNAc) with the simultaneous cleavage of the 1,6-anhydro ring, generating MurNAc-6-P. Is required for the utilization of anhMurNAc either imported from the medium or derived from its own cell wall murein, and thus plays a role in cell wall recycling.
  Evidence for the pathway: by sequence model
Member: N-acetylmuramic acid 6-phosphate etherase, gene murQ (SFV_2481), UniProt Q0T280, EC 4.2.1.126
  N-acetyl-D-muramate 6-phosphate + H2O = N-acetyl-D-glucosamine 6-phosphate + (R)-lactate [RHEA:26410]
  Evidence for the pathway: by sequence model
